Organism: Shewanella denitrificans (strain OS217 / ATCC BAA-1090 / DSM 15013)

Sub-pathway: O-succinyl-L-homoserine from L-homoserine
Step 1 of 1: Homoserine O-succinyltransferase, gene metAS (Sden_2588), UniProt Q12L09, EC 2.3.1.46
  L-homoserine + succinyl-CoA = O-succinyl-L-homoserine + CoA [RHEA:22008]
  Location: Cytoplasm
  Function: Transfers a succinyl group from succinyl-CoA to L-homoserine, forming succinyl-L-homoserine.
  Evidence for the pathway: by sequence model

Pathway: L-methionine biosynthesis via de novo pathway (amino-acid biosynthesis) in Shewanella denitrificans (strain OS217 / ATCC BAA-1090 / DSM 15013).
